# L13_leader regulon

Organism: Staphylococcus epidermidis ATCC 12228
Source: RegPrecise 3
Regulator type: RNA regulatory element
Size: 2 genes in 1 operons
Method: comparative genomics reconstruction; positions are relative to the first gene's start codon

Regulated operons:
Operon rplM-rpsI
  Element: TTGTTTTATATCACC... at -214 (score 55.9)
  rplM (SE1791): LSU ribosomal protein L13p (L13Ae)
  rpsI (SE1790): SSU ribosomal protein S9p (S16e)

Biological process: Ribosome biogenesis
Regulator family: RF00555
Regulog: L13_leader - Staphylococcaceae
